Type: synthetic organic

Targets:
D3 receptor [DRD3] (agonist; pKd 9.6; human; PMID 7759603)
D3 receptor [Drd3] (agonist; pKd 9.1; rat; PMID 1518841)

Ligand: [3H]7-OH-DPAT